MNXR172440: arginine deiminase

Reaction: 2-Amino-4-ureidobutyric acid (MNXM1099914) + NH4(+) (MNXM729302) = L-canavanine (MNXM12052) + H2O (WATER)
Not balanced or not checked.
Compounds:
- 2-Amino-4-ureidobutyric acid (MNXM1099914; sabiorkM:30463)
- NH4(+) (MNXM729302; chebi:28938), H4N, charge 1, SMILES [H][N+]([H])([H])[H]
- L-canavanine (MNXM12052; chebi:78902), C5H13N4O3, charge 1, SMILES NC(=[NH2+])NOCC[C@H]([NH3+])C(=O)[O-]
- H2O (WATER; mnx:WATER), H2O, charge 0, SMILES [H]O[H]
EC numbers: 3.5.3.6 (arginine deiminase)

The same reaction in each source database:
- SABIO-RK 14598: H2O + Canavanine = NH3 + 2-Amino-4-ureidobutyric acid
